Pathway figure: Association of the Microbiota and Pancreatic Cancer: Opportunities and Limitations
Paper: Association of the Microbiota and Pancreatic Cancer: Opportunities and Limitations. Zhou Chen, et al. Front Immunol. 2022;13:844401. PMC8928443, F4
Automatic matches of the figure's words to Homo sapiens gene names (unchecked): MYD88, PC, MAP2K4, PTEN, STAT3

Caption: The pathogenic molecular mechanisms of microbial metabolites in PC. Microbial lysates such as LPS in the pancreatic TME, upregulates PD-L1 through the TLR4/MyD88/AKT/NF-κB signaling pathway, and induces TILs depletion and apoptosis. The activation of TLRs can cause a variety of tumor suppressor proteins, such as p16, p21, p27, p53, pRb, PTEN and MAP2K4, disorder, which induce STAT3 activation, promote migration and EMT.
